imeglimin
Mus musculus, Comparative Toxicogenomics Database, MeSH C575881

Imeglimin results in decreased expression of mRNA:
- Acly, Actb, Arx, Castor2, Ddx6, Gcg, Gls, Gnai2, Gnas, Il1r1, Itpr1, Mafb, Peg3, Scgn, Slc7a2, Syt13, Tmed3, Tmsb15b2, Tmsb4x, Zcchc18 (PMID 40713970)
- Ccr7, Csf2rb, Jaml, Mmp9, Pdcd1, Sulf1 (PMID 37314160)
- Casp3, Casp8, Il1b, Nlrp3, Tnf (PMID 35918386)
- Acaca, Fasn, Srebf1 (PMID 38874179)

Imeglimin results in increased expression of mRNA:
- Atp6ap2, Eif1, Eif5, Epcam, Ftl1, Gas5, Hspa8, Hspa9, Hspe1, Ins2, Lamp1, Mafa, Mt1, Mt2, Neat1, Pdx1, Pla2g12a, Rps2, Spp1 (PMID 40713970)
- Atf3, Atf4, Ddit3, Fgf21, Gdf15, Ppargc1a, Tfam, Trib3 (PMID 38768776)
- Bmal1, Cry1, Per1 (PMID 37973219)
- Cpt1a (PMID 38874179)

Imeglimin results in decreased expression of protein:
- Gip, Mlxipl, Srebf1 (PMID 38874179)
- Gnas, Mafb (PMID 40713970)
- Prkn (PMID 38334676)

Imeglimin results in decreased secretion of protein:
- Ccl2, Hgf, Igfbp3, Timp1 (PMID 38768776)
- Gcg (PMID 40713970)

Imeglimin results in increased expression of protein:
- Gcg, Ins1 (PMID 36977210)
- Atf4 (PMID 40713970)
- Ddit3 (PMID 38768776)

Imeglimin results in increased secretion of protein:
- Fgf21, Gdf15 (PMID 38768776)
- Gcg (PMID 38874179)
- Ins1 (PMID 35918386)

Imeglimin results in increased phosphorylation of protein:
- Prkaa1, Prkaa2 (PMID 36639407)

Interactions in context:
- imeglimin affects the reaction [A mutant form affects the expression of GCG protein] (PMID 36977210)
- imeglimin affects the reaction [A mutant form affects the expression of GIP protein] (PMID 36977210)
- imeglimin affects the reaction [A mutant form affects the expression of INS1 protein] (PMID 36977210)
- imeglimin affects the reaction [A mutant form affects the susceptibility to Glucose] (PMID 36977210)
- [imeglimin affects the reaction [A mutant form affects the susceptibility to Glucose]] which affects the expression of GCG protein (PMID 36977210)
- [imeglimin affects the reaction [A mutant form affects the susceptibility to Glucose]] which affects the expression of GIP protein (PMID 36977210)
- [imeglimin affects the reaction [A mutant form affects the susceptibility to Glucose]] which affects the expression of INS1 protein (PMID 36977210)
- [[imeglimin co-treated with Sitagliptin Phosphate] affects the reaction [A mutant form affects the susceptibility to Glucose]] which affects the expression of GCG protein (PMID 36977210)
- [[imeglimin co-treated with Sitagliptin Phosphate] affects the reaction [A mutant form affects the susceptibility to Glucose]] which affects the expression of INS1 protein (PMID 36977210)
- [Sitagliptin Phosphate co-treated with imeglimin] affects the reaction [A mutant form affects the expression of GCG protein] (PMID 36977210)
- [Sitagliptin Phosphate co-treated with imeglimin] affects the reaction [A mutant form affects the expression of INS1 protein] (PMID 36977210)
- [Sitagliptin Phosphate co-treated with imeglimin] affects the reaction [A mutant form affects the susceptibility to Glucose] (PMID 36977210)
- [imeglimin co-treated with Metformin] results in decreased expression of ADAM8 mRNA (PMID 37314160)
- [imeglimin co-treated with Glucose] results in increased expression of ATF3 mRNA (PMID 34588186)
- N-(4-(1-benzoylpiperidin-4-yl)butyl)-3-(pyridin-3-yl)acrylamide inhibits the reaction [imeglimin results in increased expression of BMAL1 mRNA] (PMID 37973219)
- [imeglimin co-treated with Metformin] results in decreased expression of BST1 mRNA (PMID 37314160)
- [imeglimin co-treated with Metformin] results in decreased cleavage of CASP3 protein (PMID 37314160)
- imeglimin inhibits the reaction [Glucose results in increased cleavage of CASP3 protein] (PMID 38334676)
- [imeglimin co-treated with Metformin] results in decreased expression of CCL21A mRNA (PMID 37314160)
- [imeglimin co-treated with Glucose] results in increased expression of CCNA1 mRNA (PMID 34588186)
- [imeglimin co-treated with Metformin] results in decreased expression of CCR7 mRNA (PMID 37314160)
- [imeglimin co-treated with Glucose] results in increased expression of CDKN1A mRNA (PMID 34588186)
- imeglimin inhibits the reaction [[NG-Nitroarginine Methyl Ester co-treated with Dietary Fats] results in increased expression of CDKN1A mRNA] (PMID 34375928)
- [imeglimin co-treated with Glucose] results in increased expression of CENPA mRNA (PMID 34588186)
- [imeglimin co-treated with Metformin] results in decreased expression of CLCF1 mRNA (PMID 37314160)
- [imeglimin co-treated with Metformin] results in decreased expression of CSF2RB mRNA (PMID 37314160)
- [imeglimin co-treated with Metformin] results in decreased expression of CXCL12 mRNA (PMID 37314160)
- DDIT3 gene mutant form results in decreased susceptibility to imeglimin (PMID 34588186)
- DDIT3 protein affects the reaction [imeglimin results in decreased expression of GCG mRNA] (PMID 40713970)
- DDIT3 protein affects the reaction [imeglimin results in decreased expression of GNAS protein] (PMID 40713970)
- DDIT3 protein affects the reaction [imeglimin results in decreased expression of MAFB mRNA] (PMID 40713970)
- DDIT3 protein affects the reaction [imeglimin results in decreased secretion of GCG protein] (PMID 40713970)
- [imeglimin co-treated with Glucose] results in increased expression of DDIT3 mRNA (PMID 34588186)
- [imeglimin co-treated with Glucose] results in increased expression of DDIT3 protein (PMID 34588186)
- [imeglimin co-treated with Metformin] results in decreased expression of EGR3 mRNA (PMID 37314160)
- [imeglimin co-treated with Glucose] inhibits the reaction [Thapsigargin results in increased phosphorylation of EIF2A protein] (PMID 34588186)
- [imeglimin co-treated with Glucose] results in increased expression of ERN1 mRNA (PMID 34588186)
- [imeglimin co-treated with Glucose] results in increased expression of ERO1A mRNA (PMID 34588186)
- imeglimin inhibits the reaction [[NG-Nitroarginine Methyl Ester co-treated with Dietary Fats] results in increased expression of FASN mRNA] (PMID 34375928)
- 2-(4-morpholinyl)-8-phenyl-4H-1-benzopyran-4-one inhibits the reaction [imeglimin results in increased secretion of FGF21 protein] (PMID 38768776)
- 5233705 compound inhibits the reaction [imeglimin results in increased secretion of FGF21 protein] (PMID 38768776)
- [imeglimin co-treated with Glucose] results in increased expression of FOXD2 mRNA (PMID 34588186)
- imeglimin inhibits the reaction [[NG-Nitroarginine Methyl Ester co-treated with Dietary Fats] results in increased expression of FOXO1 mRNA] (PMID 34375928)
- 4,4,',4'',4'''-(carbonylbis(imino-5,1,3-benzenetriylbis(carbonylimino)))tetrakis(benzene-1,3-disulfonate) inhibits the reaction [imeglimin results in decreased secretion of GCG protein] (PMID 40713970)
- Colforsin inhibits the reaction [imeglimin results in decreased secretion of GCG protein] (PMID 40713970)
- GCG protein promotes the reaction [imeglimin promotes the reaction [Glucose results in increased secretion of INS1 protein]] (PMID 36977210)
- GNAS protein affects the reaction [imeglimin results in decreased secretion of GCG protein] (PMID 40713970)
- Melitten inhibits the reaction [imeglimin results in decreased secretion of GCG protein] (PMID 40713970)
- [imeglimin co-treated with Glucose] results in increased expression of GCGR mRNA (PMID 34588186)
- 2-(4-morpholinyl)-8-phenyl-4H-1-benzopyran-4-one inhibits the reaction [imeglimin results in increased secretion of GDF15 protein] (PMID 38768776)
- 5233705 compound inhibits the reaction [imeglimin results in increased secretion of GDF15 protein] (PMID 38768776)
- imeglimin affects the reaction [GLP1R protein affects the susceptibility to Glucose] (PMID 36977210)
- [imeglimin co-treated with Glucose] results in increased expression of GLP1R mRNA (PMID 34588186)
- imeglimin inhibits the reaction [[NG-Nitroarginine Methyl Ester co-treated with Dietary Fats] results in decreased expression of GPX4 protein] (PMID 34375928)
- imeglimin inhibits the reaction [Glucose results in increased expression of HMGB1 mRNA] (PMID 38334676)
- imeglimin inhibits the reaction [Glucose results in increased expression of HMGB1 protein] (PMID 38334676)
- [imeglimin co-treated with Glucose] results in increased expression of HSPA1A mRNA (PMID 34588186)
- [imeglimin co-treated with Glucose] results in increased expression of HSPA1B mRNA (PMID 34588186)
- [imeglimin co-treated with Glucose] results in increased expression of IGF1R mRNA (PMID 34588186)
- [imeglimin co-treated with Metformin] results in decreased expression of IL11 mRNA (PMID 37314160)
- imeglimin inhibits the reaction [Glucose results in increased expression of IL1B mRNA] (PMID 38334676)
- imeglimin inhibits the reaction [Glucose results in increased secretion of IL1B protein] (PMID 38334676)
- [imeglimin co-treated with Metformin] results in decreased expression of IL33 mRNA (PMID 37314160)
- 8-bromo-cyclic-ADP-ribose inhibits the reaction [imeglimin promotes the reaction [Glucose results in increased secretion of INS1 protein]] (PMID 34523242)
- imeglimin promotes the reaction [Glucose results in increased secretion of INS1 protein] (PMID 34523242, 36977210)
- TRPM2 protein affects the reaction [imeglimin promotes the reaction [Glucose results in increased secretion of INS1 protein]] (PMID 34523242)
- [imeglimin co-treated with Glucose] results in increased expression of INSL6 mRNA (PMID 34588186)
- [imeglimin co-treated with Metformin] results in decreased expression of JAML mRNA (PMID 37314160)
- [imeglimin co-treated with Metformin] results in decreased expression of LRG1 mRNA (PMID 37314160)
- [imeglimin co-treated with Glucose] results in increased expression of ME2 mRNA (PMID 34588186)
- alanosine inhibits the reaction [imeglimin promotes the reaction [Glucose results in increased expression of MKI67 protein]] (PMID 40638403)
- imeglimin promotes the reaction [Glucose results in increased expression of MKI67 protein] (PMID 40638403)
- [imeglimin co-treated with Metformin] results in decreased expression of MMP9 mRNA (PMID 37314160)
- imeglimin inhibits the reaction [Glucose results in increased expression of NLRP3 protein] (PMID 38334676)
- imeglimin inhibits the reaction [[NG-Nitroarginine Methyl Ester co-treated with Dietary Fats] results in increased expression of NOS2 mRNA] (PMID 34375928)
- [imeglimin co-treated with Glucose] results in increased expression of NR4A2 mRNA (PMID 34588186)
- imeglimin inhibits the reaction [Glucose results in increased expression of PARP1 protein] (PMID 38334676)
- [imeglimin co-treated with Metformin] results in decreased expression of PDCD1 mRNA (PMID 37314160)
- imeglimin inhibits the reaction [[NG-Nitroarginine Methyl Ester co-treated with Dietary Fats] results in increased expression of PDK4 mRNA] (PMID 34375928)
- [imeglimin co-treated with Glucose] results in increased expression of PDX1 mRNA (PMID 34588186)
- N-(4-(1-benzoylpiperidin-4-yl)butyl)-3-(pyridin-3-yl)acrylamide inhibits the reaction [imeglimin results in increased expression of PER1 mRNA] (PMID 37973219)
- imeglimin inhibits the reaction [Glucose results in increased expression of PINK1 protein] (PMID 38334676)
- [imeglimin co-treated with Metformin] results in decreased expression of PLAC8 mRNA (PMID 37314160)
- [imeglimin co-treated with Glucose] results in increased expression of PLK1 mRNA (PMID 34588186)
- 2-(4-morpholinyl)-8-phenyl-4H-1-benzopyran-4-one inhibits the reaction [imeglimin results in increased expression of PPARGC1A mRNA] (PMID 38768776)
- [imeglimin co-treated with Glucose] results in increased expression of PPP1R15A mRNA (PMID 34588186)
- [imeglimin co-treated with Glucose] results in increased expression of PPP1R16B mRNA (PMID 34588186)
- [imeglimin co-treated with Glucose] results in increased expression of QPCT mRNA (PMID 34588186)
- [imeglimin co-treated with Metformin] results in decreased expression of RUNX2 mRNA (PMID 37314160)
- [imeglimin co-treated with Glucose] results in increased expression of SDF2L1 mRNA (PMID 34588186)
- [imeglimin co-treated with Glucose] results in increased expression of SEMA6A mRNA (PMID 34588186)
- [imeglimin co-treated with Metformin] results in decreased expression of SNAI1 mRNA (PMID 37314160)
- imeglimin inhibits the reaction [[NG-Nitroarginine Methyl Ester co-treated with Dietary Fats] results in increased expression of SREBF1 mRNA] (PMID 34375928)
- [imeglimin co-treated with Glucose] results in increased expression of STBD1 mRNA (PMID 34588186)
- [imeglimin co-treated with Glucose] results in increased expression of STC2 mRNA (PMID 34588186)
- imeglimin inhibits the reaction [[NG-Nitroarginine Methyl Ester co-treated with Dietary Fats] results in decreased expression of STUB1 mRNA] (PMID 34375928)
- [imeglimin co-treated with Metformin] results in decreased expression of SULF1 mRNA (PMID 37314160)
- [imeglimin co-treated with Glucose] results in increased expression of TAC1 mRNA (PMID 34588186)
- 2-(4-morpholinyl)-8-phenyl-4H-1-benzopyran-4-one inhibits the reaction [imeglimin results in increased expression of TFAM mRNA] (PMID 38768776)
- [imeglimin co-treated with Metformin] results in decreased expression of TNC mRNA (PMID 37314160)
- imeglimin inhibits the reaction [Glucose results in increased expression of TNF mRNA] (PMID 38334676)
- imeglimin inhibits the reaction [Glucose results in increased secretion of TNF protein] (PMID 38334676)
- [imeglimin co-treated with Metformin] results in decreased expression of TNFRSF18 mRNA (PMID 37314160)
- [imeglimin co-treated with Glucose] inhibits the reaction [Thapsigargin results in increased expression of TXNIP mRNA] (PMID 34588186)
- imeglimin inhibits the reaction [Glucose results in increased expression of TXNIP protein] (PMID 38334676)
- imeglimin inhibits the reaction [Glucose results in decreased phosphorylation of ULK1 protein] (PMID 38334676)
- imeglimin inhibits the reaction [[NG-Nitroarginine Methyl Ester co-treated with Dietary Fats] results in decreased splicing of XBP1 mRNA] (PMID 34375928)

Effects on cell and tissue processes:
- [Glucose co-treated with imeglimin] affects acetylcholine metabolic process, in Islets of Langerhans (PMID 40638403)
- [[Glucose co-treated with imeglimin] affects acetylcholine metabolic process] which results in decreased abundance of Acetylcholine, in Islets of Langerhans (PMID 40638403)
- [Glucose co-treated with imeglimin] affects amide metabolic process, in Islets of Langerhans (PMID 40638403)
- [[Glucose co-treated with imeglimin] affects amide metabolic process] which results in decreased abundance of allantoic acid, in Islets of Langerhans (PMID 40638403)
- [[Glucose co-treated with imeglimin] affects amide metabolic process] which results in decreased abundance of Carnitine, in Islets of Langerhans (PMID 40638403)
- [Glucose co-treated with imeglimin] affects amine metabolic process, in Islets of Langerhans (PMID 40638403)
- [[Glucose co-treated with imeglimin] affects amine metabolic process] which results in decreased abundance of acylcarnitine analog, in Islets of Langerhans (PMID 40638403)
- [[Glucose co-treated with imeglimin] affects amine metabolic process] which results in decreased abundance of betaine aldehyde, in Islets of Langerhans (PMID 40638403)
- [[Glucose co-treated with imeglimin] affects amine metabolic process] which results in decreased abundance of phosphorylethanolamine, in Islets of Langerhans (PMID 40638403)
- imeglimin inhibits the reaction [[Glucose affects amine metabolic process] which results in decreased abundance of Betaine], in Islets of Langerhans (PMID 40638403)
- [Glucose co-treated with imeglimin] affects amino acid metabolic process, in Islets of Langerhans (PMID 40638403)
- [[Glucose co-treated with imeglimin] affects amino acid metabolic process] which results in decreased abundance of Arginine, in Islets of Langerhans (PMID 40638403)
- [[Glucose co-treated with imeglimin] affects amino acid metabolic process] which results in decreased abundance of Histidine, in Islets of Langerhans (PMID 40638403)
- [[Glucose co-treated with imeglimin] affects amino acid metabolic process] which results in increased abundance of 3-methylhistidine, in Islets of Langerhans (PMID 40638403)
- [[Glucose co-treated with imeglimin] affects amino acid metabolic process] which results in increased abundance of Alanine, in Islets of Langerhans (PMID 40638403)
- [[Glucose co-treated with imeglimin] affects amino acid metabolic process] which results in increased abundance of Aspartic Acid, in Islets of Langerhans (PMID 40638403)
- [[Glucose co-treated with imeglimin] affects amino acid metabolic process] which results in increased abundance of beta-Alanine, in Islets of Langerhans (PMID 40638403)
- [[Glucose co-treated with imeglimin] affects amino acid metabolic process] which results in increased abundance of Glycine, in Islets of Langerhans (PMID 40638403)
- [[Glucose co-treated with imeglimin] affects amino acid metabolic process] which results in increased abundance of Homoarginine, in Islets of Langerhans (PMID 40638403)
- [[Glucose co-treated with imeglimin] affects amino acid metabolic process] which results in increased abundance of N-acetylserine, in Islets of Langerhans (PMID 40638403)
- [[Glucose co-treated with imeglimin] affects amino acid metabolic process] which results in increased abundance of Ornithine, in Islets of Langerhans (PMID 40638403)
- [[Glucose co-treated with imeglimin] affects amino acid metabolic process] which results in increased abundance of Proline, in Islets of Langerhans (PMID 40638403)
- [[Glucose co-treated with imeglimin] affects amino acid metabolic process] which results in increased abundance of Serine, in Islets of Langerhans (PMID 40638403)
- imeglimin inhibits the reaction [[Glucose affects amino acid metabolic process] which results in decreased abundance of Asparagine], in Islets of Langerhans (PMID 40638403)
- imeglimin inhibits the reaction [[Glucose affects amino acid metabolic process] which results in decreased abundance of aspartyl adenylate], in Islets of Langerhans (PMID 40638403)
- imeglimin affects AMP metabolic process, in 3T3-L1 Cells, Adipocytes, Intracellular Space (PMID 38768776)
- [imeglimin affects AMP metabolic process] which results in increased abundance of Adenosine Monophosphate, in 3T3-L1 Cells, Adipocytes, Intracellular Space (PMID 38768776)
- [Glucose co-treated with imeglimin] affects carbohydrate metabolic process, in Islets of Langerhans (PMID 40638403)
- [[Glucose co-treated with imeglimin] affects carbohydrate metabolic process] which results in increased abundance of Fructose, in Islets of Langerhans (PMID 40638403)
- [[Glucose co-treated with imeglimin] affects carbohydrate metabolic process] which results in increased abundance of Inositol, in Islets of Langerhans (PMID 40638403)
- [[Glucose co-treated with imeglimin] affects carbohydrate metabolic process] which results in increased abundance of Lactic Acid, in Islets of Langerhans (PMID 40638403)
- [imeglimin affects glucose homeostasis] which results in decreased abundance of Blood Glucose, in Blood (PMID 38874179)
- [imeglimin affects glucose metabolic process] which results in decreased abundance of Blood Glucose, in Blood (PMID 35918386)
- [Glucose co-treated with imeglimin] affects kynurenic acid metabolic process, in Islets of Langerhans (PMID 40638403)
- [[Glucose co-treated with imeglimin] affects kynurenic acid metabolic process] which results in increased abundance of Kynurenic Acid, in Islets of Langerhans (PMID 40638403)
- imeglimin inhibits the reaction [[[NG-Nitroarginine Methyl Ester co-treated with Dietary Fats] results in increased lipid metabolic process] which results in increased abundance of Lipids], in Heart (PMID 34375928)
- 2-(4-morpholinyl)-8-phenyl-4H-1-benzopyran-4-one inhibits the reaction [imeglimin results in increased mitochondrial DNA replication], in 3T3-L1 Cells, Adipocytes, Mitochondria (PMID 38768776)
- imeglimin results in increased mitochondrial DNA replication, in 3T3-L1 Cells, Adipocytes, Mitochondria (PMID 38768776)
- imeglimin results in decreased NADH dehydrogenase (ubiquinone) activity, in 3T3-L1 Cells, Adipocytes (PMID 38768776)
- imeglimin affects NAD metabolic process, in Islets of Langerhans (PMID 34523242)
- [imeglimin co-treated with Metformin] results in increased negative regulation of apoptotic process, in Insulin-Secreting Cells (PMID 37314160)
- imeglimin results in increased negative regulation of apoptotic process, in Insulin-Secreting Cells (PMID 35918386)
- imeglimin inhibits the reaction [Glucose results in increased negative regulation of mitochondrial membrane potential], in Microglia, Cell Line (PMID 38334676)
- [Glucose co-treated with imeglimin] affects nicotinamide metabolic process, in Islets of Langerhans (PMID 40638403)
- [[Glucose co-treated with imeglimin] affects nicotinamide metabolic process] which results in increased abundance of Niacinamide, in Islets of Langerhans (PMID 40638403)
- [imeglimin co-treated with Metformin] inhibits the reaction [Hydrogen Peroxide results in increased positive regulation of apoptotic process], in Insulin-Secreting Cells (PMID 37314160)
- [imeglimin co-treated with Metformin] inhibits the reaction [Palmitates results in increased positive regulation of apoptotic process], in Insulin-Secreting Cells (PMID 37314160)
- [imeglimin co-treated with Metformin] results in increased positive regulation of cell population proliferation, in Insulin-Secreting Cells (PMID 37314160)
- imeglimin results in increased positive regulation of cell population proliferation, in Insulin-Secreting Cells (PMID 37314160)
- [imeglimin co-treated with Glucose] results in increased positive regulation of insulin secretion involved in cellular response to glucose stimulus, in Insulin-Secreting Cells (PMID 34588186)
- [imeglimin co-treated with Glucose] results in increased positive regulation of mitochondrial ATP synthesis coupled electron transport, in Insulin-Secreting Cells, Mitochondria (PMID 34588186)
- Guanabenz inhibits the reaction [imeglimin inhibits the reaction [Thapsigargin results in increased positive regulation of type B pancreatic cell apoptotic process]], in Insulin-Secreting Cells (PMID 34588186)
- imeglimin inhibits the reaction [Glucose results in increased positive regulation of type B pancreatic cell apoptotic process], in Insulin-Secreting Cells (PMID 34588186)
- imeglimin inhibits the reaction [Thapsigargin results in increased positive regulation of type B pancreatic cell apoptotic process], in Insulin-Secreting Cells (PMID 34588186)
- [imeglimin co-treated with Glucose] results in increased positive regulation of type B pancreatic cell proliferation, in Insulin-Secreting Cells (PMID 34588186)
- [Glucose co-treated with imeglimin] affects purine nucleoside metabolic process, in Islets of Langerhans (PMID 40638403)
- [[Glucose co-treated with imeglimin] affects purine nucleoside metabolic process] which results in decreased abundance of Inosine, in Islets of Langerhans (PMID 40638403)
- [[Glucose co-treated with imeglimin] affects purine nucleoside metabolic process] which results in increased abundance of 5'-methylthioadenosine, in Islets of Langerhans (PMID 40638403)
- [Glucose co-treated with imeglimin] affects purine nucleotide metabolic process, in Islets of Langerhans (PMID 40638403)
- [[Glucose co-treated with imeglimin] affects purine nucleotide metabolic process] which results in increased abundance of 2'-deoxy-5'-adenosine monophosphate, in Islets of Langerhans (PMID 40638403)
- [[Glucose co-treated with imeglimin] affects purine nucleotide metabolic process] which results in increased abundance of NAD, in Islets of Langerhans (PMID 40638403)
- imeglimin affects purine nucleotide metabolic process, in 3T3-L1 Cells, Adipocytes (PMID 38768776)
- [imeglimin affects purine nucleotide metabolic process] which results in decreased abundance of NAD, in 3T3-L1 Cells, Adipocytes (PMID 38768776)
- [Glucose co-treated with imeglimin] affects pyridoxal metabolic process, in Islets of Langerhans (PMID 40638403)
- [[Glucose co-treated with imeglimin] affects pyridoxal metabolic process] which results in increased abundance of Pyridoxal Phosphate, in Islets of Langerhans (PMID 40638403)
- [Glucose co-treated with imeglimin] affects pyrimidine nucleotide metabolic process, in Islets of Langerhans (PMID 40638403)
- [[Glucose co-treated with imeglimin] affects pyrimidine nucleotide metabolic process] which results in decreased abundance of Uridine Diphosphate Glucose, in Islets of Langerhans (PMID 40638403)
- [[Glucose co-treated with imeglimin] affects pyrimidine nucleotide metabolic process] which results in increased abundance of Cytidine Diphosphate Choline, in Islets of Langerhans (PMID 40638403)
- [[Glucose co-treated with imeglimin] affects pyrimidine nucleotide metabolic process] which results in increased abundance of Deoxycytidine Monophosphate, in Islets of Langerhans (PMID 40638403)
- imeglimin inhibits the reaction [[Glucose affects reactive oxygen species metabolic process] which results in increased abundance of Reactive Oxygen Species], in Microglia, Cell Line (PMID 38334676)
- imeglimin affects regulation of cation channel activity, in Islets of Langerhans (PMID 34523242)
- TRPM2 protein affects the reaction [imeglimin affects regulation of cation channel activity], in Islets of Langerhans (PMID 34523242)
- [Glucose co-treated with imeglimin] affects taurine metabolic process, in Islets of Langerhans (PMID 40638403)
- [[Glucose co-treated with imeglimin] affects taurine metabolic process] which results in decreased abundance of Taurine, in Islets of Langerhans (PMID 40638403)
- [[Glucose co-treated with imeglimin] affects taurine metabolic process] which results in increased abundance of hypotaurine, in Islets of Langerhans (PMID 40638403)
- [imeglimin affects triglyceride homeostasis] which results in decreased abundance of Triglycerides, in Liver (PMID 38874179)
